Polypeptide chain elongation in Rickettsia peacockii (strain Rustic)

Class: Protein biosynthesis

Member: Elongation factor P, gene efp (RPR_01615), UniProt C4K0V3
  Location: Cytoplasm
  Function: Involved in peptide bond synthesis. Stimulates efficient translation and peptide-bond synthesis on native or reconstituted 70S ribosomes in vitro. Probably functions indirectly by altering the affinity of the ribosome for aminoacyl-tRNA, thus increasing their reactivity as acceptors for peptidyl transferase.
  Evidence for the pathway: by sequence model
